Ingenuity Pathway Analysis
Effect of Chronic Western Diets on Non-Alcoholic Fatty Liver of Male Mice Modifying the PPAR-γ Pathway via miR-27b-5p Regulation. Jian Zhang, et al. Int J Mol Sci. 2021 Feb;22(4):1822. PMC7917964, F10

Ingenuity Pathway Analysis. Markers of interest (PPARγ, miR-27, SCD1, FAS) were entered into the IPA program by Invitrogen to search for relevant connections between regulatory pathways. Unrelated downstream markers are removed; only direct connections are shown.

Possible Homo sapiens genes, matched automatically to the figure's text: TSLP, SERPINE1, IL33, TLR4, NFE2L2, AHR, RORC, TP53, STAT3, JUN, CEBPA, CEBPB, HNF4A, VDR, PPARG
